Caption: Sphingolipid metabolic pathway.
Paper: STEROIDOGENIC FACTOR-1 IS A SPHINGOLIPID BINDING PROTEIN. Aarti N. Urs, et al. Mol Cell Endocrinol. ;265-266:174-178. PMC1850975, F1
Pathway figure: Sphingolipid metabolic pathway
